# HB6 regulon (part 2 of 2)

Organism: Arabidopsis thaliana
Source: PlantRegMap

- AT3G20260, DUF1666 family protein (DUF1666): ChIP-seq (seedling)
- EHD1 (AT3G20290), EPS15 homology domain 1: ChIP-seq (seedling)
- AT3G20510, Transmembrane proteins 14C: ChIP-seq (seedling)
- NDR1 (AT3G20600), Late embryogenesis abundant (LEA) hydroxyproline-rich glycoprotein family: ChIP-seq (seedling)
- AT3G20650, mRNA capping enzyme family protein: ChIP-seq (seedling)
- CYP705A33 (AT3G20960), cytochrome P450, family 705, subfamily A, polypeptide 33: ChIP-seq (seedling)
- PSBTN (AT3G21055), photosystem II subunit T: ChIP-seq (seedling)
- ABCC8 (AT3G21250), multidrug resistance-associated protein 6: ChIP-seq (seedling)
- UBP7 (AT3G21280), ubiquitin carboxyl-terminal hydrolase: ChIP-seq (seedling)
- AT3G21540, transducin family protein / WD-40 repeat family protein: ChIP-seq (seedling)
- IGPD (AT3G22425), imidazoleglycerol-phosphate dehydratase: ChIP-seq (seedling)
- PBD1 (AT3G22630), 20S proteasome beta subunit D1: ChIP-seq (seedling)
- AT3G22670, Pentatricopeptide repeat (PPR) superfamily protein: ChIP-seq (seedling)
- AT3G22770, F-box associated ubiquitination effector family protein: ChIP-seq (seedling)
- DMC1 (AT3G22880), DNA repair (Rad51) family protein: ChIP-seq (seedling)
- bHLH34 (AT3G23210), basic helix-loop-helix (bHLH) DNA-binding superfamily protein: ChIP-seq (seedling)
- AT3G23300, S-adenosyl-L-methionine-dependent methyltransferases superfamily protein: ChIP-seq (seedling)
- AT3G23450, uncharacterized protein: ChIP-seq (seedling)
- AT3G23460, S-adenosyl-L-methionine-dependent methyltransferases superfamily protein: ChIP-seq (seedling)
- AT3G23633, F-box associated ubiquitination effector family protein: ChIP-seq (seedling)
- RTFL13 (AT3G23635), ROTUNDIFOLIA like 13: ChIP-seq (seedling)
- SBP3 (AT3G23800), selenium-binding protein 3: ChIP-seq (seedling)
- AT3G24670, Pectin lyase-like superfamily protein: ChIP-seq (seedling)
- AT3G25510, disease resistance protein (TIR-NBS-LRR class) family protein: ChIP-seq (seedling)
- AT3G25795, ncRNA: ChIP-seq (seedling)
- AT3G26550, Cysteine/Histidine-rich C1 domain family protein: ChIP-seq (seedling)
- AT3G26730, RING/U-box superfamily protein: ChIP-seq (seedling)
- AT3G27220, Galactose oxidase/kelch repeat superfamily protein: ChIP-seq (seedling)
- UKL5 (AT3G27440), uridine kinase-like 5: ChIP-seq (seedling)
- AT3G28670, oxidoreductase, zinc-binding dehydrogenase family protein: ChIP-seq (seedling)
- CYP81D11 (AT3G28740), Cytochrome P450 superfamily protein: ChIP-seq (seedling)
- RLP43 (AT3G28890), receptor like protein 43: ChIP-seq (seedling)
- GDU6 (AT3G30725), glutamine dumper 6: ChIP-seq (seedling)
- AT3G42180, Exostosin family protein: ChIP-seq (seedling)
- FAMT (AT3G44860), farnesoic acid carboxyl-O-methyltransferase: ChIP-seq (seedling)
- AT3G45050, uncharacterized protein: ChIP-seq (seedling)
- AT3G45090, P-loop containing nucleoside triphosphate hydrolases superfamily protein: ChIP-seq (seedling)
- MLO3 (AT3G45290), Seven transmembrane MLO family protein: ChIP-seq (seedling)
- AT3G45410, Concanavalin A-like lectin protein kinase family protein: ChIP-seq (seedling)
- AT3G45440, Concanavalin A-like lectin protein kinase family protein: ChIP-seq (seedling)
- AT3G45660, Major facilitator superfamily protein: ChIP-seq (seedling)
- ADF2 (AT3G46000), actin depolymerizing factor 2: ChIP-seq (seedling)
- ZAT7 (AT3G46090), C2H2 and C2HC zinc fingers superfamily protein: ChIP-seq (seedling)
- AT3G46170, NAD(P)-binding Rossmann-fold superfamily protein: ChIP-seq (seedling)
- HERK1 (AT3G46290), hercules receptor kinase 1: ChIP-seq (seedling)
- MEE39 (AT3G46330), Leucine-rich repeat protein kinase family protein: ChIP-seq (seedling)
- RPP13 (AT3G46530), NB-ARC domain-containing disease resistance protein: ChIP-seq (seedling)
- AT3G46710, NB-ARC domain-containing disease resistance protein: ChIP-seq (seedling)
- AT3G46810, Cysteine/Histidine-rich C1 domain family protein: ChIP-seq (seedling)
- AT3G47250, transmembrane protein, putative (DUF247): ChIP-seq (seedling)
- AT3G47510, uncharacterized protein: ChIP-seq (seedling)
- MYB94 (AT3G47600), myb domain protein 94: ChIP-seq (seedling)
- AT3G48820, Glycosyltransferase family 29 (sialyltransferase) family protein: ChIP-seq (seedling)
- AT3G49410, Transcription factor IIIC, subunit 5: ChIP-seq (seedling)
- AT3G49510, F-box family protein: ChIP-seq (seedling)
- AT3G49550, uncharacterized protein: ChIP-seq (seedling)
- AT3G50190, transmembrane protein, putative (DUF247): ChIP-seq (seedling)
- AT3G50200, hypothetical protein (DUF247): ChIP-seq (seedling)
- AT3G50590, Transducin/WD40 repeat-like superfamily protein: ChIP-seq (seedling)
- PAD1 (AT3G51260), 20S proteasome alpha subunit PAD1: ChIP-seq (seedling)
- AT3G51320, Pentatricopeptide repeat (PPR) superfamily protein: ChIP-seq (seedling)
- AT3G51325, RING/U-box superfamily protein: ChIP-seq (seedling)
- SSL4 (AT3G51420), strictosidine synthase-like 4: ChIP-seq (seedling)
- AT3G51650, stress response NST1-like protein: ChIP-seq (seedling)
- SEX4 (AT3G52180), dual specificity protein phosphatase (DsPTP1) family protein: ChIP-seq (seedling)
- SPP2 (AT3G52340), sucrose-6F-phosphate phosphohydrolase 2: ChIP-seq (seedling)
- AT3G52760, Integral membrane Yip1 family protein: ChIP-seq (seedling)
- STV1 (AT3G53020), Ribosomal protein L24e family protein: ChIP-seq (seedling)
- AT3G54290, hemerythrin HHE cation-binding domain protein: ChIP-seq (seedling)
- RPB5E (AT3G54490), RNA polymerase II fifth largest subunit, E: ChIP-seq (seedling)
- DJ1F (AT3G54600), Class I glutamine amidotransferase-like superfamily protein: ChIP-seq (seedling)
- PUB14 (AT3G54850), plant U-box 14: ChIP-seq (seedling)
- ABCB20 (AT3G55320), P-glycoprotein 20: ChIP-seq (seedling)
- AT3G55580, Regulator of chromosome condensation (RCC1) family protein: ChIP-seq (seedling)
- ROPGEF6 (AT3G55660), ROP (rho of plants) guanine nucleotide exchange factor 6: ChIP-seq (seedling)
- AT3G55690, uncharacterized protein: ChIP-seq (seedling)
- AT3G55700, UDP-Glycosyltransferase superfamily protein: ChIP-seq (seedling)
- AT3G55780, Glycosyl hydrolase superfamily protein: ChIP-seq (seedling)
- SDP1-LIKE (AT3G57140), sugar-dependent 1-like protein: ChIP-seq (seedling)
- EIF3E (AT3G57290), eukaryotic translation initiation factor 3E: ChIP-seq (seedling)
- INO80 (AT3G57300), DNA helicase INO80-like protein: ChIP-seq (seedling)
- AT3G57350, Nucleoporin interacting component (Nup93/Nic96-like) family protein: ChIP-seq (seedling)
- AT3G57420, transmembrane protein, putative (DUF288): ChIP-seq (seedling)
- BZIP61 (AT3G58120), Basic-leucine zipper (bZIP) transcription factor family protein: ChIP-seq (seedling)
- AT3G58180, ARM repeat superfamily protein: ChIP-seq (seedling)
- AT3G59630, diphthamide synthesis DPH2 family protein: ChIP-seq (seedling)
- AT3G60050, Pentatricopeptide repeat (PPR) superfamily protein: ChIP-seq (seedling)
- AT3G61010, Ferritin/ribonucleotide reductase-like family protein: ChIP-seq (seedling)
- HDG1 (AT3G61150), homeodomain GLABROUS 1: ChIP-seq (seedling)
- AT3G61410, U-box kinase family protein: ChIP-seq (seedling)
- SYP73 (AT3G61450), syntaxin of plants 73: ChIP-seq (seedling)
- AT3G61870, plant/protein: ChIP-seq (seedling)
- DAF1 (AT3G62230), F-box family protein: ChIP-seq (seedling)
- UBQ5 (AT3G62250), ubiquitin 5: ChIP-seq (seedling)
- AT3G62470, Pentatricopeptide repeat (PPR) superfamily protein: ChIP-seq (seedling)
- AT3G62630, stress response NST1-like protein (DUF1645): ChIP-seq (seedling)
- IPT3 (AT3G63110), isopentenyltransferase 3: ChIP-seq (seedling)
- FKD1 (AT3G63300), FORKED 1: ChIP-seq (seedling)
- AT3G63360, defensin-like protein: ChIP-seq (seedling)
- OTP86 (AT3G63370), Tetratricopeptide repeat (TPR)-like superfamily protein: ChIP-seq (seedling)
- AT4G01740, Cysteine/Histidine-rich C1 domain family protein: ChIP-seq (seedling)
- AT4G01760, Cysteine/Histidine-rich C1 domain family protein: ChIP-seq (seedling)
- AT4G02010, Protein kinase superfamily protein: ChIP-seq (seedling)
- SYP42 (AT4G02195), syntaxin of plants 42: ChIP-seq (seedling)
- AT4G02200, Drought-responsive family protein: ChIP-seq (seedling)
- AOP1 (AT4G03070), 2-oxoglutarate (2OG) and Fe(II)-dependent oxygenase superfamily protein: ChIP-seq (seedling)
- AT4G03100, Rho GTPase activating protein with PAK-box/P21-Rho-binding domain-containing protein: ChIP-seq (seedling)
- PETC (AT4G03280), photosynthetic electron transfer C: ChIP-seq (seedling)
- RLP46 (AT4G04220), receptor like protein 46: ChIP-seq (seedling)
- CRK36 (AT4G04490), cysteine-rich RLK (RECEPTOR-like protein kinase) 36: ChIP-seq (seedling)
- RAP2.9 (AT4G06746), uncharacterized protein: ChIP-seq (seedling)
- UMAMIT20 (AT4G08290), nodulin MtN21 /EamA-like transporter family protein: ChIP-seq (seedling)
- AT4G09130, RING/U-box superfamily protein: ChIP-seq (seedling)
- AT4G10370, Cysteine/Histidine-rich C1 domain family protein: ChIP-seq (seedling)
- AT4G10500, 2-oxoglutarate (2OG) and Fe(II)-dependent oxygenase superfamily protein: ChIP-seq (seedling)
- AT4G10510, Subtilase family protein: ChIP-seq (seedling)
- AT4G10720, Ankyrin repeat family protein: ChIP-seq (seedling)
- AT4G10910, uncharacterized protein: ChIP-seq (seedling)
- AT4G11000, Ankyrin repeat family protein: ChIP-seq (seedling)
- AT4G11350, transferring glycosyl group transferase (DUF604): ChIP-seq (seedling)
- AT4G11550, Cysteine/Histidine-rich C1 domain family protein: ChIP-seq (seedling)
- AT4G11690, Pentatricopeptide repeat (PPR-like) superfamily protein: ChIP-seq (seedling)
- AT4G12005, uncharacterized protein: ChIP-seq (seedling)
- WRKY19 (AT4G12020), protein kinase family protein: ChIP-seq (seedling)
- CYP706A7 (AT4G12330), cytochrome P450, family 706, subfamily A, polypeptide 7: ChIP-seq (seedling)
- COP9 (AT4G14110), COP9 signalosome, subunit CSN8: ChIP-seq (seedling)
- XBAT34 (AT4G14365), uncharacterized protein: ChIP-seq (seedling)
- CCT2 (AT4G15130), phosphorylcholine cytidylyltransferase2: ChIP-seq (seedling)
- AT4G15240, glycosyltransferase (DUF604): ChIP-seq (seedling)
- BIA1 (AT4G15400), HXXXD-type acyl-transferase family protein: ChIP-seq (seedling)
- IAGLU (AT4G15550), indole-3-acetate beta-D-glucosyltransferase: ChIP-seq (seedling)
- AT4G15770, RNA binding protein: ChIP-seq (seedling)
- AT4G16050, Aminotransferase-like, plant mobile domain family protein: ChIP-seq (seedling)
- AT4G16710, glycosyltransferase family protein 28: ChIP-seq (seedling)
- AT4G16960, disease resistance protein (TIR-NBS-LRR class): ChIP-seq (seedling)
- TIP2;2 (AT4G17340), tonoplast intrinsic protein 2;2: ChIP-seq (seedling)
- AT4G17560, Ribosomal protein L19 family protein: ChIP-seq (seedling)
- AT4G17860, carboxyl-terminal proteinase-like protein, putative (DUF239): ChIP-seq (seedling)
- AT4G17975, tRNA-Cys: ChIP-seq (seedling)
- PUP8 (AT4G18195), purine permease 8: ChIP-seq (seedling)
- RABA1e (AT4G18430), RAB GTPase homolog A1E: ChIP-seq (seedling)
- RLP51 (AT4G18760), receptor like protein 51: ChIP-seq (seedling)
- AT4G19010, AMP-dependent synthetase and ligase family protein: ChIP-seq (seedling)
- CMT2 (AT4G19020), chromomethylase 2: ChIP-seq (seedling)
- AT4G19110, Protein kinase superfamily protein: ChIP-seq (seedling)
- AT4G19112: ChIP-seq (seedling)
- CYP707A1 (AT4G19230), cytochrome P450, family 707, subfamily A, polypeptide 1: ChIP-seq (seedling)
- AT4G20000, VQ motif-containing protein: ChIP-seq (seedling)
- AT4G20720, dentin sialophosphoprotein-like protein: ChIP-seq (seedling)
- TUB9 (AT4G20890), tubulin beta-9 chain: ChIP-seq (seedling)
- PSBQA (AT4G21280), photosystem II subunit QA: ChIP-seq (seedling)
- ENDO5 (AT4G21600), endonuclease 5: ChIP-seq (seedling)
- AT4G21903, MATE efflux family protein: ChIP-seq (seedling)
- AT4G22730, Leucine-rich repeat protein kinase family protein: ChIP-seq (seedling)
- EMB1290 (AT4G23250), cysteine-rich receptor-like protein kinase 17: ChIP-seq (seedling)
- GH9A3 (AT4G24260), glycosyl hydrolase 9A3: ChIP-seq (seedling)
- AT4G24370, uncharacterized protein: ChIP-seq (seedling)
- AT4G24380, dihydrofolate reductase: ChIP-seq (seedling)
- AT4G24700, uncharacterized protein: ChIP-seq (seedling)
- AT4G25260, Plant invertase/pectin methylesterase inhibitor superfamily protein: ChIP-seq (seedling)
- AT4G26010, Peroxidase superfamily protein: ChIP-seq (seedling)
- AT4G26370, antitermination NusB domain-containing protein: ChIP-seq (seedling)
- AT4G26770, Phosphatidate cytidylyltransferase family protein: ChIP-seq (seedling)
- AT4G27390, uncharacterized protein: ChIP-seq (seedling)
- AT4G28180, uncharacterized protein: ChIP-seq (seedling)
- AT4G28440, Nucleic acid-binding, OB-fold-like protein: ChIP-seq (seedling)
- AT4G28811, basic helix-loop-helix (bHLH) DNA-binding superfamily protein: ChIP-seq (seedling)
- AT4G29400, oxidoreductase/transition metal ion-binding protein (DUF3531): ChIP-seq (seedling)
- AT4G29520, nucleophosmin: ChIP-seq (seedling)
- AT4G29580, Cytidine/deoxycytidylate deaminase family protein: ChIP-seq (seedling)
- AT4G29790, serine/arginine repetitive matrix protein: ChIP-seq (seedling)
- PLP8 (AT4G29800), PATATIN-like protein 8: ChIP-seq (seedling)
- VIP3 (AT4G29830), Transducin/WD40 repeat-like superfamily protein: ChIP-seq (seedling)
- MTO2 (AT4G29840), Pyridoxal-5'-phosphate-dependent enzyme family protein: ChIP-seq (seedling)
- LCR61 (AT4G30064), low-molecular-weight cysteine-rich 61: ChIP-seq (seedling)
- RUXF (AT4G30220), small nuclear ribonucleoprotein F: ChIP-seq (seedling)
- XTH19 (AT4G30290), xyloglucan endotransglucosylase/hydrolase 19: ChIP-seq (seedling)
- AT4G30320, CAP (Cysteine-rich secretory proteins, Antigen 5, and Pathogenesis-related 1 protein) superfamily protein: ChIP-seq (seedling)
- UMAMIT34 (AT4G30420), nodulin MtN21 /EamA-like transporter family protein: ChIP-seq (seedling)
- AT4G30470, NAD(P)-binding Rossmann-fold superfamily protein: ChIP-seq (seedling)
- SDG4 (AT4G30860), SET domain group 4: ChIP-seq (seedling)
- AT4G31200, SWAP (Suppressor-of-White-APricot)/surp RNA-binding domain-containing protein: ChIP-seq (seedling)
- AT4G31210, DNA topoisomerase, type IA, core: ChIP-seq (seedling)
- AT4G31248, ncRNA: ChIP-seq (seedling)
- AT4G31330, transmembrane protein, putative (Protein of unknown function, DUF599): ChIP-seq (seedling)
- AT4G31810, ATP-dependent caseinolytic (Clp) protease/crotonase family protein: ChIP-seq (seedling)
- AT4G31985, Ribosomal protein L39 family protein: ChIP-seq (seedling)
- HSL1 (AT4G32010), HSI2-like 1: ChIP-seq (seedling)
- PGSIP3 (AT4G33330), plant glycogenin-like starch initiation protein 3: ChIP-seq (seedling)
- SPPL1 (AT4G33410), SIGNAL PEPTIDE PEPTIDASE-LIKE 1: ChIP-seq (seedling)
- DJ1C (AT4G34020), Class I glutamine amidotransferase-like superfamily protein: ChIP-seq (seedling)
- AT4G34090, cyclin delta-3: ChIP-seq (seedling)
- AT4G34272: ChIP-seq (seedling)
- RRTF1 (AT4G34410), redox responsive transcription factor 1: ChIP-seq (seedling)
- AT4G34810, SAUR-like auxin-responsive protein family: ChIP-seq (seedling)
- MRL1 (AT4G34830), Pentatricopeptide repeat (PPR) superfamily protein: ChIP-seq (seedling)
- AT4G34840, Phosphorylase superfamily protein: ChIP-seq (seedling)
- LTO1 (AT4G35760), NAD(P)H dehydrogenase (quinone)s: ChIP-seq (seedling)
- AT4G35980, uncharacterized protein: ChIP-seq (seedling)
- AT4G36105, polyamine-modulated factor 1-binding protein: ChIP-seq (seedling)
- AT4G36140, disease resistance protein (TIR-NBS-LRR class): ChIP-seq (seedling)
- LCB1 (AT4G36480), long-chain base1: ChIP-seq (seedling)
- EMB2754 (AT4G36630), Vacuolar sorting protein 39: ChIP-seq (seedling)
- HB40 (AT4G36740), homeobox protein 40: ChIP-seq (seedling)
- AT4G36820, calcium uniporter (DUF607): ChIP-seq (seedling)
- HOS3-1 (AT4G36830), GNS1/SUR4 membrane protein family: ChIP-seq (seedling)
- AT4G36860, LIM domain-containing protein: ChIP-seq (seedling)
- CYP81D3 (AT4G37340), cytochrome P450, family 81, subfamily D, polypeptide 3: ChIP-seq (seedling)
- CYP81D8 (AT4G37370), cytochrome P450, family 81, subfamily D, polypeptide 8: ChIP-seq (seedling)
- CYCD5;1 (AT4G37630), cyclin d5;1: ChIP-seq (seedling)
- AT4G37710, VQ motif-containing protein: ChIP-seq (seedling)
- HAT22 (AT4G37790), Homeobox-leucine zipper protein family: ChIP-seq (seedling)
- SHM1 (AT4G37930), serine transhydroxymethyltransferase 1: ChIP-seq (seedling)
- AT4G38330, hemolysin-III integral membrane-like protein: ChIP-seq (seedling)
- LAZ1 (AT4G38360), organic solute transporter ostalpha protein (DUF300): ChIP-seq (seedling)
- BPC5 (AT4G38910), basic pentacysteine 5: ChIP-seq (seedling)
- VHA-C3 (AT4G38920), vacuolar-type H[+]-ATPase C3: ChIP-seq (seedling)
- BZS1 (AT4G39070), B-box zinc finger family protein: ChIP-seq (seedling)
- AT4G39130, Dehydrin family protein: ChIP-seq (seedling)
- AT4G39235, uncharacterized protein: ChIP-seq (seedling)
- AT4G39470, Tetratricopeptide repeat (TPR)-like superfamily protein: ChIP-seq (seedling)
- AT4G39550, Galactose oxidase/kelch repeat superfamily protein: ChIP-seq (seedling)
- EMB2453 (AT4G39620), Tetratricopeptide repeat (TPR)-like superfamily protein: ChIP-seq (seedling)
- AT4G40000, S-adenosyl-L-methionine-dependent methyltransferases superfamily protein: ChIP-seq (seedling)
- AT4G40020, Myosin heavy chain-related protein: ChIP-seq (seedling)
- AT5G01300, PEBP (phosphatidylethanolamine-binding protein) family protein: ChIP-seq (seedling)
- AT5G01420, Glutaredoxin family protein: ChIP-seq (seedling)
- AT5G01595, ncRNA: ChIP-seq (seedling)
- AT5G01960, RING/U-box superfamily protein: ChIP-seq (seedling)
- FHL (AT5G02200), far-red-elongated hypocotyl1-like protein: ChIP-seq (seedling)
- ABCI20 (AT5G02270), non-intrinsic ABC protein 9: ChIP-seq (seedling)
- AT5G02530, RNA-binding (RRM/RBD/RNP motifs) family protein: ChIP-seq (seedling)
- AT5G02570, Histone superfamily protein: ChIP-seq (seedling)
- AT5G02670, uncharacterized protein: ChIP-seq (seedling)
- AT5G02680, methionine-tRNA ligase: ChIP-seq (seedling)
- AT5G02830, Tetratricopeptide repeat (TPR)-like superfamily protein: ChIP-seq (seedling)
- LCL1 (AT5G02840), LHY/CCA1-like 1: ChIP-seq (seedling)
- AT5G02860, Pentatricopeptide repeat (PPR) superfamily protein: ChIP-seq (seedling)
- AT5G03010, Galactose oxidase/kelch repeat superfamily protein: ChIP-seq (seedling)
- IMPA-9 (AT5G03070), importin alpha isoform 9: ChIP-seq (seedling)
- AT5G03350, Legume lectin family protein: ChIP-seq (seedling)
- AT5G03440, zinc finger protein: ChIP-seq (seedling)
- AT5G03545, expressed in response to phosphate starvation protein: ChIP-seq (seedling)
- MC9 (AT5G04200), metacaspase 9: ChIP-seq (seedling)
- AT5G04480, UDP-Glycosyltransferase superfamily protein: ChIP-seq (seedling)
- AT5G04500, glycosyltransferase family protein 47: ChIP-seq (seedling)
- AT5G05370, Cytochrome b-c1 complex, subunit 8 protein: ChIP-seq (seedling)
- LAC12 (AT5G05390), laccase 12: ChIP-seq (seedling)
- NFXL2 (AT5G05660), NF-X1-type zinc finger protein NFXL2: ChIP-seq (seedling)
- AT5G06220, LETM1-like protein: ChIP-seq (seedling)
- 2-Cys Prx B (AT5G06290), 2-cysteine peroxiredoxin B: ChIP-seq (seedling)
- AT5G06810, transcription termination factor family protein: ChIP-seq (seedling)
- ST2A (AT5G07010), sulfotransferase 2A: ChIP-seq (seedling)
- AT5G07860, HXXXD-type acyl-transferase family protein: ChIP-seq (seedling)
- AT5G07870, HXXXD-type acyl-transferase family protein: ChIP-seq (seedling)
- EMB1873 (AT5G08170), porphyromonas-type peptidyl-arginine deiminase family protein: ChIP-seq (seedling)
- AT5G08450, zinc finger CCCH domain protein: ChIP-seq (seedling)
- SLG1 (AT5G08490), Tetratricopeptide repeat (TPR)-like superfamily protein: ChIP-seq (seedling)
- AT5G08500, Transmembrane CLPTM1 family protein: ChIP-seq (seedling)
- AT5G08580, Calcium-binding EF hand family protein: ChIP-seq (seedling)
- AT5G10070, RNase L inhibitor protein-like protein: ChIP-seq (seedling)
- AT5G10080, Eukaryotic aspartyl protease family protein: ChIP-seq (seedling)
- AT5G10350, RNA-binding (RRM/RBD/RNP motifs) family protein: ChIP-seq (seedling)
- AT5G10390, Histone superfamily protein: ChIP-seq (seedling)
- AT5G10690, pentatricopeptide (PPR) repeat-containing protein / CBS domain-containing protein: ChIP-seq (seedling)
- AT5G11140, phospholipase-like protein (PEARLI 4) family protein: ChIP-seq (seedling)
- AT5G11250, Disease resistance protein (TIR-NBS-LRR class): ChIP-seq (seedling)
- cwINV6 (AT5G11920), 6-&1-fructan exohydrolase: ChIP-seq (seedling)
- AT5G12930, inactive rhomboid protein: ChIP-seq (seedling)
- GSL12 (AT5G13000), glucan synthase-like 12: ChIP-seq (seedling)
- AAC2 (AT5G13490), ADP/ATP carrier 2: ChIP-seq (seedling)
- AT5G13900, Bifunctional inhibitor/lipid-transfer protein/seed storage 2S albumin superfamily protein: ChIP-seq (seedling)
- AT5G14011: ChIP-seq (seedling)
- AT5G14980, alpha/beta-Hydrolases superfamily protein: ChIP-seq (seedling)
- CLPB3 (AT5G15450), casein lytic proteinase B3: ChIP-seq (seedling)
- AT5G15802, chaperone: ChIP-seq (seedling)
- AT5G15810, tRNA (guanine(26)-N(2))-dimethyltransferase: ChIP-seq (seedling)
- AT5G16170, Core-2/I-branching beta-1,6-N-acetylglucosaminyltransferase family protein: ChIP-seq (seedling)
- AT5G16200, 50S ribosomal protein-like protein: ChIP-seq (seedling)
- AT5G16250, uncharacterized protein: ChIP-seq (seedling)
- RIC4 (AT5G16490), ROP-interactive CRIB motif-containing protein 4: ChIP-seq (seedling)
- AT5G17000, Zinc-binding dehydrogenase family protein: ChIP-seq (seedling)
- AT5G17070, serine/threonine-protein phosphatase 4 regulatory subunit-like protein: ChIP-seq (seedling)
- AT5G17630, Nucleotide/sugar transporter family protein: ChIP-seq (seedling)
- TRP1 (AT5G17990), tryptophan biosynthesis 1: ChIP-seq (seedling)
- AT5G18340, ARM repeat superfamily protein: ChIP-seq (seedling)
- AT5G18380, Ribosomal protein S5 domain 2-like superfamily protein: ChIP-seq (seedling)
- AT5G18920, Cox19-like CHCH family protein: ChIP-seq (seedling)
- AT5G18950, Tetratricopeptide repeat (TPR)-like superfamily protein: ChIP-seq (seedling)
- FRS12 (AT5G18960), FAR1-related sequence 12: ChIP-seq (seedling)
- AT5G19025, Ribosomal protein L34e superfamily protein: ChIP-seq (seedling)
- LUL3 (AT5G19080), RING/U-box superfamily protein: ChIP-seq (seedling)
- AT5G19440, NAD(P)-binding Rossmann-fold superfamily protein: ChIP-seq (seedling)
- AT5G19870, transmembrane epididymal protein (DUF716): ChIP-seq (seedling)
- AT5G21900, RNI-like superfamily protein: ChIP-seq (seedling)
- AT5G22460, alpha/beta-Hydrolases superfamily protein: ChIP-seq (seedling)
- AT5G22545, uncharacterized protein: ChIP-seq (seedling)
- WRKY38 (AT5G22570), WRKY DNA-binding protein 38: ChIP-seq (seedling)
- AT5G22608, uncharacterized protein: ChIP-seq (seedling)
- AT5G22730, F-box/RNI-like/FBD-like domains-containing protein: ChIP-seq (seedling)
- AT5G23700, coiled-coil protein: ChIP-seq (seedling)
- BGLU32 (AT5G24550), beta glucosidase 32: ChIP-seq (seedling)
- LSU2 (AT5G24660), response to low sulfur 2: ChIP-seq (seedling)
- CRY3 (AT5G24850), cryptochrome 3: ChIP-seq (seedling)
- CYP71A14 (AT5G24960), cytochrome P450, family 71, subfamily A, polypeptide 14: ChIP-seq (seedling)
- AT5G24990, enhanced disease resistance-like protein (DUF1336): ChIP-seq (seedling)
- DGR2 (AT5G25460), transmembrane protein, putative (Protein of unknown function, DUF642): ChIP-seq (seedling)
- AT5G25990, core-2/I-branching beta-1,6-N-acetylglucosaminyltransferase family protein: ChIP-seq (seedling)
- AT5G26690, Heavy metal transport/detoxification superfamily protein: ChIP-seq (seedling)
- SYP41 (AT5G26980), syntaxin of plants 41: ChIP-seq (seedling)
- DEG14 (AT5G27660), Trypsin family protein with PDZ domain-containing protein: ChIP-seq (seedling)
- CYSD2 (AT5G28020), cysteine synthase D2: ChIP-seq (seedling)
- AT5G28630, glycine-rich protein: ChIP-seq (seedling)
- AT5G36160, Tyrosine transaminase family protein: ChIP-seq (seedling)
- AT5G36920, uncharacterized protein: ChIP-seq (seedling)
- AT5G36925, uncharacterized protein: ChIP-seq (seedling)
- AT5G37070, hypothetical protein (Protein of unknown function, DUF538): ChIP-seq (seedling)
- AT5G38005, ncRNA: ChIP-seq (seedling)
- AT5G38240, Protein kinase family protein: ChIP-seq (seedling)
- AT5G38340, Disease resistance protein (TIR-NBS-LRR class) family: ChIP-seq (seedling)
- AT5G38550, Mannose-binding lectin superfamily protein: ChIP-seq (seedling)
- AT5G38640, NagB/RpiA/CoA transferase-like superfamily protein: ChIP-seq (seedling)
- AT5G38990, Malectin/receptor-like protein kinase family protein: ChIP-seq (seedling)
- ABCB27 (AT5G39040), transporter associated with antigen processing protein 2: ChIP-seq (seedling)
- AT5G39240, transcription factor UPBEAT-like protein: ChIP-seq (seedling)
- UDG4 (AT5G39320), UDP-glucose 6-dehydrogenase family protein: ChIP-seq (seedling)
- AT5G39800, Mitochondrial ribosomal protein L27: ChIP-seq (seedling)
- TRX2 (AT5G39950), thioredoxin 2: ChIP-seq (seedling)
- EMB3012 (AT5G40480), embryo defective 3012: ChIP-seq (seedling)
- AT5G40510, Sucrase/ferredoxin-like family protein: ChIP-seq (seedling)
- AT5G40600, bromodomain testis-specific protein: ChIP-seq (seedling)
- BSK8 (AT5G41260), kinase with tetratricopeptide repeat domain-containing protein: ChIP-seq (seedling)
- AT5G41270, RNase P Rpr2/Rpp21 subunit domain protein: ChIP-seq (seedling)
- AT5G41280, Receptor-like protein kinase-related family protein: ChIP-seq (seedling)
- AT5G41640, hypothetical protein (DUF626): ChIP-seq (seedling)
- AT5G41650, Lactoylglutathione lyase / glyoxalase I family protein: ChIP-seq (seedling)
- AT5G43030, Cysteine/Histidine-rich C1 domain family protein: ChIP-seq (seedling)
- ZF3 (AT5G43170), zinc-finger protein 3: ChIP-seq (seedling)
- AT5G43175, basic helix-loop-helix (bHLH) DNA-binding superfamily protein: ChIP-seq (seedling)
- AT5G43690, P-loop containing nucleoside triphosphate hydrolases superfamily protein: ChIP-seq (seedling)
- AT5G45020, Glutathione S-transferase family protein: ChIP-seq (seedling)
- AT5G45275, Major facilitator superfamily protein: ChIP-seq (seedling)
- MIR168b (AT5G45307), ncRNA: ChIP-seq (seedling)
- AT5G45530, transmembrane protein, putative (DUF594): ChIP-seq (seedling)
- AT5G46420, 16S rRNA processing protein RimM family: ChIP-seq (seedling)
- AT5G46510, Disease resistance protein (TIR-NBS-LRR class) family: ChIP-seq (seedling)
- AT5G46900, Bifunctional inhibitor/lipid-transfer protein/seed storage 2S albumin superfamily protein: ChIP-seq (seedling)
- AT5G48175, uncharacterized protein: ChIP-seq (seedling)
- ADG1 (AT5G48300), ADP glucose pyrophosphorylase 1: ChIP-seq (seedling)
- AT5G48657, defense protein-like protein: ChIP-seq (seedling)
- AT5G49640, uncharacterized protein: ChIP-seq (seedling)
- AT5G49665, Zinc finger (C3HC4-type RING finger) family protein: ChIP-seq (seedling)
- AT5G50970, transducin family protein / WD-40 repeat family protein: ChIP-seq (seedling)
- EYE (AT5G51430), conserved oligomeric Golgi complex component-related / COG complex component-like protein: ChIP-seq (seedling)
- AT5G51440, HSP20-like chaperones superfamily protein: ChIP-seq (seedling)
- AT5G51520, Plant invertase/pectin methylesterase inhibitor superfamily protein: ChIP-seq (seedling)
- AT5G51770, Protein kinase superfamily protein: ChIP-seq (seedling)
- LTI78 (AT5G52310), low-temperature-responsive protein 78 (LTI78) / desiccation-responsive protein 29A (RD29A): ChIP-seq (seedling)
- AT5G52670, Copper transport protein family: ChIP-seq (seedling)
- AT5G52720, Copper transport protein family: ChIP-seq (seedling)
- AT5G52950, LIM domain protein: ChIP-seq (seedling)
- AT5G52960, tRNA dimethylallyltransferase: ChIP-seq (seedling)
- AT5G53270, Seed maturation protein: ChIP-seq (seedling)
- CB5-E (AT5G53560), cytochrome B5 isoform E: ChIP-seq (seedling)
- AT5G53940, Yippee family putative zinc-binding protein: ChIP-seq (seedling)
- AT5G54030, Cysteine/Histidine-rich C1 domain family protein: ChIP-seq (seedling)
- AT5G54050, Cysteine/Histidine-rich C1 domain family protein: ChIP-seq (seedling)
- U3D (AT5G54075), ncRNA: ChIP-seq (seedling)
- AT5G54780, Ypt/Rab-GAP domain of gyp1p superfamily protein: ChIP-seq (seedling)
- IAMT1 (AT5G55250), IAA carboxylmethyltransferase 1: ChIP-seq (seedling)
- AT5G55350, MBOAT (membrane bound O-acyl transferase) family protein: ChIP-seq (seedling)
- KCO1 (AT5G55630), Outward rectifying potassium channel protein: ChIP-seq (seedling)
- AT5G55790, uncharacterized protein: ChIP-seq (seedling)
- AT5G55800, Cysteine/Histidine-rich C1 domain family protein: ChIP-seq (seedling)
- PSL4 (AT5G56360), calmodulin-binding protein: ChIP-seq (seedling)
- AT5G56770, transcription repressor-like protein: ChIP-seq (seedling)
- AT5G56800, Protein with RNI-like/FBD-like domain: ChIP-seq (seedling)
- CYP81F2 (AT5G57220), cytochrome P450, family 81, subfamily F, polypeptide 2: ChIP-seq (seedling)
- HA3 (AT5G57350), H[+]-ATPase 3: ChIP-seq (seedling)
- AT5G57830, zein-binding protein (Protein of unknown function, DUF593): ChIP-seq (seedling)
- SKIP1 (AT5G57900), SKP1 interacting partner 1: ChIP-seq (seedling)
- TIL (AT5G58070), temperature-induced lipocalin: ChIP-seq (seedling)
- AT5G58090, O-Glycosyl hydrolases family 17 protein: ChIP-seq (seedling)
- SNX2a (AT5G58440), sorting nexin 2A: ChIP-seq (seedling)
- EOL2 (AT5G58550), ETO1-like 2: ChIP-seq (seedling)
- ATL63 (AT5G58580), TOXICOS EN LEVADURA 63: ChIP-seq (seedling)
- PLC1 (AT5G58670), phospholipase C1: ChIP-seq (seedling)
- AT5G58680, ARM repeat superfamily protein: ChIP-seq (seedling)
- AT5G59060, reverse transcriptase family protein: ChIP-seq (seedling)
- AT5G59070, UDP-Glycosyltransferase superfamily protein: ChIP-seq (seedling)
- UGT76E1 (AT5G59580), UDP-glucosyl transferase 76E1: ChIP-seq (seedling)
- ADF4 (AT5G59890), actin depolymerizing factor 4: ChIP-seq (seedling)
- ULI3 (AT5G59920), Cysteine/Histidine-rich C1 domain family protein: ChIP-seq (seedling)
- AT5G59990, CCT motif family protein: ChIP-seq (seedling)
- AT5G60610, F-box/RNI-like superfamily protein: ChIP-seq (seedling)
- AT5G61490, uncharacterized protein: ChIP-seq (seedling)
- AT5G62560, RING/U-box superfamily protein with ARM repeat domain-containing protein: ChIP-seq (seedling)
- AT5G62820, Uncharacterized protein family (UPF0497): ChIP-seq (seedling)
- NDPK2 (AT5G63310), nucleoside diphosphate kinase 2: ChIP-seq (seedling)
- AT5G63440, hypothetical protein (DUF167): ChIP-seq (seedling)
- AT5G63640, ENTH/VHS/GAT family protein: ChIP-seq (seedling)
- AT5G63700, zinc ion binding / DNA binding protein: ChIP-seq (seedling)
- RSW3 (AT5G63840), Glycosyl hydrolases family 31 protein: ChIP-seq (seedling)
- TOP3A (AT5G63920), topoisomerase 3alpha: ChIP-seq (seedling)
- AT5G64220, Calmodulin-binding transcription activator protein with CG-1 and Ankyrin domain: ChIP-seq (seedling)
- AT5G64600, O-fucosyltransferase family protein: ChIP-seq (seedling)
- RGF9 (AT5G64770), root meristem growth factor: ChIP-seq (seedling)
- AT5G65650, sugar transporter, putative (DUF1195): ChIP-seq (seedling)
- AT5G66090, cell wall integrity/stress response component: ChIP-seq (seedling)
- ATRAD17 (AT5G66130), RADIATION SENSITIVE 17: ChIP-seq (seedling)
- AT5G66290, uncharacterized protein: ChIP-seq (seedling)
- AT5G66900, Disease resistance protein (CC-NBS-LRR class) family: ChIP-seq (seedling)
- ALC (AT5G67110), basic helix-loop-helix (bHLH) DNA-binding superfamily protein: ChIP-seq (seedling)
- IRX15-L (AT5G67210), IRREGULAR XYLEM protein (DUF579): ChIP-seq (seedling)
- AT5G67490, succinate dehydrogenase assembly factor: ChIP-seq (seedling)
- PUB49 (AT5G67530), plant U-box 49: ChIP-seq (seedling)
- FRO1 (AT5G67590), ferric reduction oxidase 1: ChIP-seq (seedling)
- ATDUF1 (AT1G03300), agenet domain protein (DOMAIN OF UNKNOWN FUNCTION 724 1): ChIP-seq (seedling), motif
- DBE1 (AT1G03310), debranching enzyme 1: ChIP-seq (seedling), motif
- GDCH (AT2G35370), glycine decarboxylase complex H: ChIP-seq (seedling), motif
- AT4G09970, uncharacterized protein: ChIP-seq (seedling), motif
- AT3G23690, basic helix-loop-helix (bHLH) DNA-binding superfamily protein: ChIP-seq (seedling), motif, motif_CE
- AT1G72250, Di-glucose binding protein with Kinesin motor domain-containing protein: ChIP-seq (seedling), motif, motif_CE, motif_DGF (seedling)
- CES101 (AT3G16030), lectin protein kinase family protein: ChIP-seq (seedling), motif, motif_CE, motif_DGF (seedling)
- BBX32 (AT3G21150), B-box 32: ChIP-seq (seedling), motif, motif_DGF (seedling)

Regulator gene: AT2G22430, homeobox protein 6
